Caption: Immune-related statistically significant KEGG pathway annotations. (A) Chemokine signaling pathway (hsa04062). (B) Th1 and Th2 cell differentiation (hsa04658). (C) Th17 cell differentiation (hsa04659). (D) T cell receptor signaling pathway (hsa04660). (E) Fc gamma R-mediated phagocytosis (hsa04666). (F) Primary immunodeficiency (hsa05340). Red denotes leading-edge genes; green denotes the remaining genes.
Paper: DNA methylation of ARHGAP30 is negatively associated with ARHGAP30 expression in lung adenocarcinoma, which reduces tumor immunity and is detrimental to patient survival. Sheng Hu, et al. Aging (Albany NY). 2021 Dec 31;13(24):25799-25845. PMC8751594, F14
Pathway figure: DNA methylation of ARHGAP30 is negatively associated with ARHGAP30 expression in lung adenocarcinoma, which reduces tumor immunity and is detrimental to patient survival
